Clca4a (MGI:MGI:2139744)
Organism: Mus musculus
Type: Gene Ontology causal activity model

Annotated activities:
- Clca4a has chloride channel activity [mutant phenotype: PMID 15284223]
- Clca4a has ligand-gated monoatomic ion channel activity [mutant phenotype: PMID 15284223]
- Clca4a acts causally upstream of or within chloride transport [mutant phenotype: PMID 15284223]
Other statements:
- Clca4a (located in plasma membrane) [direct assay: PMID 15284223]